Reaction: FADH2 + 2 H(+) + phenol + O2 = FAD + catechol + H2O
Mass and charge balanced.
Compounds:
- FADH2 (MNXM1105762; chebi:58307), C27H33N9O15P2, charge -2, SMILES CC1=CC2=C(C=C1C)N(C[C@H](O)[C@H](O)[C@H](O)COP(=O)([O-])OP(=O)([O-])OC[C@H]1O[C@@H](N3C=NC4=C3N=CN=C4N)[C@H](O)[C@@H]1O)C1=C(N2)C(=O)NC(=O)N1
- H(+) (MNXM1; mnx:PROTON), H, charge 1, SMILES [H+]
- phenol (MNXM320; chebi:15882), C6H6O, charge 0, SMILES OC1=CC=CC=C1
- O2 (MNXM735438; chebi:15379), O2, charge 0, SMILES O=O
- FAD (MNXM1364149; chebi:57692), C27H33N9O15P2, charge 0, SMILES CC1=CC2=C(C=C1C)N(C[C@H](O)[C@H](O)[C@H](O)COP(=O)(O)OP(=O)(O)OC[C@H]1O[C@@H](N3C=NC4=C3N=CN=C4N)[C@H](O)[C@@H]1O)C1=NC(=O)NC(=O)C1=N2
- catechol (MNXM731896; chebi:18135), C6H6O2, charge 0, SMILES OC1=CC=CC=C1O
- H2O (WATER; mnx:WATER), H2O, charge 0, SMILES [H]O[H]

The same reaction in each source database:
- KEGG: Phenol + FADH2 + Oxygen <=> Catechol + FAD + H2O
- MetaCyc: phenol + dioxygen + FADH2 => catechol + H2O + FAD + H+
- Rhea: phenol + FADH2 + O2 = catechol + FAD + H2O + H(+)
- ModelSEED: O2 + Phenol + FADH2 = H2O + FAD + Catechol

Names: phenol,FADH2:oxygen oxidoreductase (2-hydroxylating); phenol 2-monooxygenase (FADH2)
EC numbers: 1.14.14.20 (phenol 2-monooxygenase (FADH2))
Source identifiers: KEGG R11653, MetaCyc RXN-17504, Rhea 49280, ModelSEED rxn48197
MetaNetX MNXR191676
